Wybutosine-tRNA(Phe) biosynthesis in Oryza sativa subsp. japonica (Rice)

Class: tRNA modification

Member: tRNA wybutosine-synthesizing protein 2/3/4, gene Os07g0515000, UniProt Q8H4D4, EC 2.1.1.282, 2.5.1.114
  4-demethyl-7-[(3S)-3-amino-3-carboxypropyl]wyosine(37) in tRNA(Phe) + S-adenosyl-L-methionine = 7-[(3S)-3-amino-3-carboxypropyl]wyosine(37) in tRNA(Phe) + S-adenosyl-L-homocysteine + H(+) [RHEA:36635]
  4-demethylwyosine(37) in tRNA(Phe) + S-adenosyl-L-methionine = 4-demethyl-7-[(3S)-3-amino-3-carboxypropyl]wyosine(37) in tRNA(Phe) + S-methyl-5'-thioadenosine + H(+) [RHEA:36355]
  Function: S-adenosyl-L-methionine-dependent transferase that acts as a component of the wybutosine biosynthesis pathway. Wybutosine is a hyper modified guanosine with a tricyclic base found at the 3'-position adjacent to the anticodon of eukaryotic phenylalanine tRNA (By similarity).
Member: S-adenosyl-L-methionine-dependent tRNA 4-demethylwyosine synthase, gene TYW1 (Os03g0775300), UniProt Q8H8N3, EC 4.1.3.44
  N(1)-methylguanosine(37) in tRNA(Phe) + pyruvate + S-adenosyl-L-methionine = 4-demethylwyosine(37) in tRNA(Phe) + 5'-deoxyadenosine + L-methionine + CO2 + H2O [RHEA:36347]
  Cofactors: [4Fe-4S] cluster
